Analysis of the metabolic pathway
Calcium supply promotes seed germination in Tartary buckwheat (Fagopyrum tataricum) by mediating amino acid and lipid metabolism to drive osmotic regulation and antioxidant responses. Qiang Wang, et al. BMC Plant Biol. 2026;26(NA). PMC13093928, F7

Analysis of the metabolic pathway. Among them, (A) KEGG analysis of the comparison groups C1 vs. CK, C3 vs. CK, and C5 vs. CK; (B) Schematic diagrams of three key metabolic pathways: Linoleic acid metabolism, D-Amino acid metabolism, and Phenylalanine metabolism. In B, metabolites labeled red are upregulated, while those labeled blue are downregulated
